Organism: Candida albicans SC5314
Source: YEASTRACT+
Targets: 261 genes: 232 with DNA binding evidence, 44 with expression evidence, 15 with both
Sign: positive means that the factor raises the gene's expression

ChIP (direct evidence; PMID 20008550). Strain SC5314. Condition: Control. Genes positively regulated (1):
RPL11

ChIP (direct evidence; PMID 18342603). Strain SC5314. Condition: Control. Genes bound (100):
ADA2, C1_01490W_A, C1_02330C_A, C1_02450C_A, C1_05720W_A, C1_06890C_A, C1_13030C_A, C1_14630C_A, C2_04620W_A, C2_05410W_A, C2_10630W_A, C3_04260W_A, C3_04510W_A, C3_05110W_A, C5_01530C_A, C5_03550W_A, CAM1, CR_04110W_A, CR_08480C_A, DAL8, FGR29, GSH2, GSP1, HIS5, KTI11,
MCA1, MET3, MLP1, NCP1, PET127, PGA32, PMT4, RKI1, RPL10, RPL12, RPL13, RPL14, RPL15A, RPL16A, RPL17B, RPL18, RPL19A, RPL2, RPL21A, RPL24A, RPL25, RPL28, RPL29, RPL30, RPL32,
RPL35, RPL37B, RPL39, RPL40B, RPL42, RPL43A, RPL6, RPL8B, RPL9B, RPP0, RPP1A, RPP1B, RPP2A, RPP2B, RPS1, RPS10, RPS12, RPS15, RPS16A, RPS17B, RPS18, RPS19A, RPS20, RPS21, RPS21B,
RPS23A, RPS24, RPS25B, RPS26A, RPS27, RPS3, RPS30, RPS4A, RPS5, RPS6A, RPS7A, RPS8A, RTF1, SAP2, SPO75, TEF1, TEM1, TIM21, TNA1, TOS4, TSR1, UBI3, UGA4, YPT72, ZCF31

Chip-on-chip (direct evidence; PMID 18342603). Strain SC5314. Condition: Control. Genes bound (35):
ASG1, C1_08530W_A, C2_04740C_A, C2_09030W_A, PAL1, STH1, C6_00190W_A, C6_00930C_A, C6_01920C_A, CAN1, CDC20, CR_04410W_A, CR_04450C_A, CR_04460C_A, CTR2, DBP2, DFG10, DSL1, EXO84, FGR51, FIG1, GCR3, GDB1, GPI13, HAL22,
IMP4, PLB1, QDR3, RPB4, RPC19, RPM2, SCH9, SLC1, VPS15, YAK1

Chip-on-chip (direct evidence; Lavoie 2010, PMID 20231876). Strain SC5314. Condition: Control. Genes bound (182):
ACF2, ADA2, AHR1, ANT1, ARC40, ARF2, ASC1, C1_01360C_A, C1_01490W_A, C1_01630W_A, C1_02330C_A, C1_02450C_A, C1_03040W_A, TCB3, C1_03620C_A, C1_05720W_A, C1_05740C_A, C1_06470W_A, C1_06480C_A, C1_06590C_A, C1_06890C_A, C1_12400C_A, C1_13010W_A, C1_13030C_A, C1_14160W_A,
PRP18, C2_03950W_A, C2_04620W_A, C2_05400W_A, C2_05410W_A, C2_05710C_A, OSH4, C2_08380C_A, C3_01680C_A, C3_02120W_A, C3_04510W_A, C3_05110W_A, C3_05250C_A, C3_05360C_A, C3_05380W_A, C4_04390W_A, C4_04500C_A, C4_07150W_A, C5_01090C_A, C5_01530C_A, C5_01540W_A, C5_01550C_A, C5_01560C_A, C5_03430W_A, C5_03460C_A,
C5_03550W_A, C6_01980C_A, C6_02090C_A, C6_02250W_A, CAM1, CCP1, CEF3, COX4, CR_03780C_A, CR_04110W_A, CR_06230W_A, CR_07640C_A, CR_08130W_A, CR_08350W_A, CR_08480C_A, DAL8, DYN1, EGD2, ERG251, FCY21, FGR10, FGR24, FGR41, GCN4, GDS1,
GRR1, GSH2, GYP5, HGT18, HOL2, KAR4, KTI11, LEU4, MAM33, MCA1, MLP1, MMD1, PET127, PFK26, PGA32, PHM5, PRE2, RDN18, RDN5, RKI1, RLM1, RPL10, RPL10A, RPL11, RPL12,
RPL13, RPL14, RPL15A, RPL16A, RPL17B, RPL18, RPL19A, RPL2, RPL20B, RPL21A, RPL23A, RPL24A, RPL25, RPL27A, RPL28, RPL29, RPL3, RPL30, RPL32, RPL35, RPL37B, RPL38, RPL39, RPL40B, RPL42,
RPL43A, RPL6, RPL82, RPL8B, RPL9B, RPP0, RPP1A, RPP1B, RPP2A, RPP2B, RPS1, RPS10, RPS12, RPS14B, RPS15, RPS16A, RPS17B, RPS18, RPS19A, RPS20, RPS21, RPS21B, RPS22A, RPS23A, RPS24,
RPS25B, RPS26A, RPS27, RPS28B, RPS30, RPS42, RPS4A, RPS5, RPS6A, RPS7A, RPS8A, RPS9B, RTF1, SEC2, SIT1, STE50, TEF1, TEF2, TEM1, TLO4, TLO7, TNA1, TOS4, TRM2, TSR1,
UBI3, UGA4, VAC7, YML6, YOX1, YST1, ZWF1

Microarray analysis - wt vs TF mutant (indirect evidence; PMID 18342603). Strain SC5314. Condition: Control. Genes positively regulated (44):
C1_10350C_A, C1_10730W_A, C1_14200W_A, C3_00640W_A, C3_04690C_A, C4_04440W_A, C7_01000C_A, CDA2, CFL5, CRP1, CR_07470W_A, CTA2, DRS1, ECM17, KIN2, MED5, PGA56, PGA58, PGA62, PLB3, PRE8, RBT5, RCT1, RPL12, RPL15A,
RPL18, RPL40B, RPP0, RPP1B, RPP2A, RPS12, RPS14B, RPS20, RPS21, RPS21B, RPS24, RPS25B, RPS4A, SAP10, SEF1, SOL1, SUA71, TAR1, TFB3

Regulon: TBF1 regulon
Systematic name: C2_04200W_A
Product: Tbf1p
